A KEGG ortholog group

## Functional classification
  KEGG Orthology (KO) > Brite Hierarchies > Protein families: signaling and cellular processes > Domain-containing proteins not elsewhere classified
  Domain-containing proteins not elsewhere classified > C1q domain-containing proteins > CBLN / gliacolin group proteins

The ortholog described above: erythroferrone
KEGG ortholog K24381
Symbol: ERFE, FAM132B

## Genes in model organisms
  Homo sapiens (human): ERFE
  Mus musculus (house mouse): Erfe
  Rattus norvegicus (rat): Erfe
  Danio rerio (zebrafish): si:ch1073-184j22.1

## References
  Kautz L et al. Identification of erythroferrone as an erythroid regulator of iron metabolism. Nat Genet 46:678-84 (2014) doi:10.1038/ng.2996
